Cadmium
Ruditapes philippinarum, Comparative Toxicogenomics Database, MeSH D002104

Cadmium results in increased expression of mRNA:
- TXNDC17 (PMID 21616164)
